CDC37 (cell division cycle 37 homolog (S. cerevisiae))
Signalling relations curated in SPIKE. Organism: Homo sapiens.

Member of: HSP90-CDC37 (complex)
Interacts with: SMYD2 (Y2H) [PMID 17145710, 17353931]; IKBKE (Y2H) [PMID 14743216, 17145710]; NUAK2 (Y2H) [PMID 17145710]; TBK1 (Y2H) [PMID 14743216, 17145710]; ATG101 (IP) [PMID 20562859]; PRKAB1 (Y2H) [PMID 17145710]; PRKAA1 (Y2H) [PMID 17145710]; CHUK (Y2H) [PMID 11864612, 14743216, 17145710]; IKBKB (Y2H) [PMID 11864612, 14743216, 17145710]; IKBKG (Y2H) [PMID 14743216, 17145710]; HSP90AA1 (Y2H) [PMID 17145710]; HSP90AB1 (Y2H) [PMID 17145710]; CFLAR (Y2H) [PMID 17145710]; TNFRSF14 (Y2H) [PMID 17145710]; EIF2AK1 (Y2H) [PMID 17145710]; ATG12 (Y2H) [PMID 17145710]; CK2 (Y2H) [PMID 12396231]; ULK2 (IP) [PMID 20562859]; KLHL8 (IP) [PMID 16713569]; MAP3K14 (Y2H) [PMID 14743216, 17145710]; SGK1 (Y2H) [PMID 17145710, 17353931]; EIF1B (Y2H) [PMID 17145710]; AKT2 (Y2H) [PMID 17145710]; AKT3 (Y2H) [PMID 17145710]; MAP3K7 (Y2H) [PMID 14743216, 17145710]
Interacts with: CDK4 (Y2H) [PMID 17145710, 17353931]; CDK6 (Y2H) [PMID 17145710]; TRAF6 (Y2H) [PMID 17145710]; AKT1 (Y2H) [PMID 17145710]; POLR1E (Y2H) [PMID 17145710]; MAP3K3 (Y2H) [PMID 14743216, 17145710]; MAP3K1 (Y2H) [PMID 14743216, 17145710]; RIPK3 (Y2H) [PMID 14743216, 17145710]; NEK6 (Y2H) [PMID 17145710, 17353931]; AR (IP) [PMID 11085988, 16713569]